KCTD12 (Homo sapiens): relations recorded in PhosphoSitePlus

KCTD12 has its phosphorylation controlled by AURKA [PMID 17287340, 19413330, 20068231, 20166139, 20686112, 21659604 and 8 more].